clx (ZFIN:ZDB-GENE-070117-1997)
Organism: Danio rerio
Type: Gene Ontology causal activity model

Annotated activities:
- ZDB-GENE-070117-1997 acts causally upstream of or within developmental pigmentation [mutant phenotype: PMID 9007256]